Relations of Homo sapiens SOCS6 in Comparative Toxicogenomics Database, through Pathway Commons
Pathway Commons computed the links between genes from records about chemicals. Many just mean that two genes share a chemical or a treatment in the cited papers.

SOCS6 has its expression controlled by NOG [PMID 27188386].
SOCS6 is affected by 17beta-estradiol [PMID 20106945]; 2-palmitoylglycerol [PMID 37199045]; FR900359 [PMID 37730182]; acrolein [PMID 32699268]; alpha-pinene [PMID 32699268]; amiodarone [PMID 19774075]; aristolochic acid A [PMID 33212167]; benzo[a]pyrene [PMID 27901495]; benzo[a]pyrene diol epoxide I [PMID 20018196, 20382639]; bisphenol A [PMID 30903817]; cadmium atom [PMID 35301059]; caffeine [PMID 35688186]; carbamazepine [PMID 24752500]; cisplatin [PMID 27392435]; copper(II) sulfate [PMID 19549813]; cyclosporin A [PMID 20106945, 25562108]; diclofenac [PMID 24752500]; dorsomorphin [PMID 27188386]; doxorubicin [PMID 29803840]; formaldehyde [PMID 20655997]; leflunomide [PMID 28988120]; ozone [PMID 32699268]; paracetamol [PMID 22230336]; phenobarbital [PMID 19159669, 23091169]; quercetin [PMID 21632981].
SOCS6 is affected by tert-butyl hydroperoxide [PMID 15336504]; trichostatin A [PMID 26272509, 27188386]; urethane [PMID 28818685]; valproic acid [PMID 17963808, 23179753, 24935251, 25979313, 27188386, 29154799]; volatile organic compound [PMID 32699268].